Drug Eruptions
Organism: Homo sapiens
Source: DisGeNet, disease

Members (19):
1. 2, ALOX5, APOA1, APOC2, APOC3, C4B, CYP1A1, CYP2E1, FCER1A, HLA-B, HLA-DPB1, HLA-DQB1, IL18, IL4, KNG1, MPO, MTHFR, TAC1, TTR